UHRF2 (Homo sapiens): relations recorded in Comparative Toxicogenomics Database
This database curates links between chemicals and genes. Its gene-to-gene pairs are inferred by rule, often only because both genes are linked to the same chemical, so the cited papers may not show a direct effect.

UHRF2 has its expression controlled by INS [PMID 28628672].
UHRF2 has its state changed by AQP7 [PMID 11972053, 32406909]; AQP9 [PMID 11972053, 19341753, 32406909]; AS3MT [PMID 28537708, 32406909]; CTSL [PMID 23968587, 32406909]; GSTO1 [PMID 16930657, 32406909]; PNP [PMID 12928150, 19248796, 32406909]; SLCO1B1 [PMID 16479312, 32406909].
UHRF2 is affected by 17beta-estradiol [PMID 22574217]; 2,2',4,4'-Tetrabromodiphenyl ether [PMID 19095052]; 2-palmitoylglycerol [PMID 37199045]; 3-isobutyl-1-methyl-7H-xanthine [PMID 28628672]; BKM120 [PMID 36139627]; FR900359 [PMID 37730182]; L-ascorbic acid [PMID 26424790]; N(alpha)-methyl-L-tryptophan [PMID 31054353]; Resveratrol [PMID 23557933]; all-trans-retinoic acid [PMID 33167477]; aristolochic acid A [PMID 33212167]; arsenite(3-) [PMID 32406909]; benzo[a]pyrene diol epoxide I [PMID 20382639]; bisphenol A [PMID 29275510, 31601247]; bisphenol F [PMID 28628672]; butanal [PMID 26079696]; caffeine [PMID 35688186]; cyclosporin A [PMID 20106945, 25562108]; dexamethasone [PMID 26424790, 28628672]; fulvestrant [PMID 31601247]; glycerol 2-phosphate [PMID 26424790]; indometacin [PMID 28628672]; iron dichloride [PMID 35984750]; ivermectin [PMID 32959892]; leflunomide [PMID 28988120].
UHRF2 is affected by methyl methanesulfonate [PMID 23649840]; rifampicin [PMID 24552687]; sotorasib [PMID 36139627]; trametinib [PMID 36139627]; valproic acid [PMID 23179753, 27188386, 29154799].
UHRF2 is in a complex with G3BP1.